Pathway: L-histidine degradation into L-glutamate
Organism: Mycolicibacterium smegmatis (strain ATCC 700084 / mc(2)155) (Mycobacterium smegmatis)

Class: Amino-acid degradation

Sub-pathway: N-formimidoyl-L-glutamate from L-histidine
Step 2 of 3: Urocanate hydratase, gene hutU (MSMEG_1179), UniProt A0QRN3, EC 4.2.1.49
  4-imidazolone-5-propanoate = trans-urocanate + H2O [RHEA:13101]
  Cofactors: NAD(+)
  Location: Cytoplasm
  Evidence for the pathway: by sequence model
Step 3 of 3: Imidazolonepropionase, gene hutI (MSMEG_1182), UniProt A0QRN6, EC 3.5.2.7
  4-imidazolone-5-propanoate + H2O = N-formimidoyl-L-glutamate [RHEA:23660]
  Cofactors: Zn(2+), Fe(3+)
  Location: Cytoplasm
  Evidence for the pathway: by sequence model
